SYNJ1 (Homo sapiens): relations recorded in Recon X
Pathway Commons derived these pairs by rule from the database's reactions. Any PMIDs belong to those reactions, and may not test the pair.

SYNJ1 catalyses a step that follows the step catalysed by HCST [PMID 2174051, 7624799, 7713498, 8246984, 9113989, 10358929 and 2 more]; ITPKA [PMID 1654894, 1718960, 2906139, 7721860, 7761412, 8006039 and 18 more]; ITPKC [PMID 1654894, 1718960, 2906139, 7721860, 7761412, 8006039 and 17 more]; PI4K2A [PMID 7721860, 7761412, 9211928, 9367159, 10358929, 10764818 and 1 more]; PI4KB [PMID 7721860, 7761412, 9211928, 9367159, 10358929, 10764818 and 1 more]; PIK3CA [PMID 2174051, 7624799, 7713498, 8246984, 8552192, 9113989 and 4 more]; PIK3CB [PMID 2174051, 7624799, 7713498, 8246984, 8552192, 9113989 and 5 more]; PIK3CD [PMID 2174051, 7624799, 7713498, 8246984, 8552192, 9113989 and 3 more]; PIK3CG [PMID 2174051, 7624799, 7713498, 8246984, 8552192, 9113989 and 4 more]; PIK3R1 [PMID 2174051, 7624799, 7713498, 8246984, 8552192, 9113989 and 4 more]; PIK3R2 [PMID 2174051, 7624799, 7713498, 8246984, 8552192, 9113989 and 3 more]; PIK3R3 [PMID 2174051, 7624799, 7713498, 8246984, 8552192, 9113989 and 5 more]; PIK3R5 [PMID 2174051, 7624799, 7713498, 8246984, 8552192, 9113989 and 3 more]; PLCB3 [PMID 1333955, 1374290, 1376928, 1599430, 1644792, 1705565 and 56 more]; PLCB4 [PMID 1333955, 1644792, 1718960, 2167438, 2550068, 2841328 and 48 more]; PLCD1 [PMID 1333955, 1644792, 1718960, 2167438, 2550068, 2841328 and 45 more]; PLCD3 [PMID 1333955, 1644792, 1718960, 2167438, 2550068, 2841328 and 44 more]; PLCD4 [PMID 1644792, 1718960, 2167438, 2906139, 7607669, 7612006 and 33 more]; PLCE1 [PMID 1333955, 1644792, 1718960, 2167438, 2550068, 2841328 and 44 more]; PLCG1 [PMID 1333955, 1644792, 1718960, 2167438, 2550068, 2841328 and 48 more]; PLCG2 [PMID 1333955, 1374290, 1376928, 1599430, 1644792, 1705565 and 57 more]; PLCH1 [PMID 1333955, 1644792, 1718960, 2167438, 2550068, 2841328 and 44 more]; PLCH2 [PMID 1333955, 1644792, 1718960, 2167438, 2550068, 2841328 and 44 more]; PLCL1 [PMID 1644792, 2167438, 2906139, 7607669, 7612006, 7633416 and 27 more]; PLCXD2 [PMID 1644792, 2167438, 2906139, 7607669, 7612006, 7633416 and 27 more].
SYNJ1 catalyses a step that follows the step catalysed by PLCZ1 [PMID 1333955, 1644792, 1718960, 2167438, 2550068, 2841328 and 44 more].
SYNJ1 catalyses a step that precedes the step catalysed by HCST [PMID 7624799, 7713498, 7721860, 7761412, 8246984, 9113989 and 5 more]; INPP1 [PMID 1718960, 2906139, 7721860, 7761412, 8006039, 8013665 and 15 more]; PIK3C2A [PMID 7624799, 7713498, 7721860, 7761412, 8246984, 8552192 and 25 more]; PIK3C2B [PMID 7624799, 7713498, 7721860, 7761412, 8246984, 8552192 and 25 more]; PIK3C2G [PMID 7624799, 7713498, 7721860, 7761412, 8246984, 8552192 and 26 more]; PIK3CA [PMID 7624799, 7713498, 7721860, 7761412, 8246984, 9113989 and 24 more]; PIK3CB [PMID 7624799, 7713498, 7721860, 7761412, 8246984, 9113989 and 24 more]; PIK3CD [PMID 7624799, 7713498, 7721860, 7761412, 8246984, 9113989 and 24 more]; PIK3CG [PMID 7624799, 7713498, 7721860, 7761412, 8246984, 9113989 and 24 more]; PIK3R1 [PMID 7624799, 7713498, 7721860, 7761412, 8246984, 9113989 and 24 more]; PIK3R2 [PMID 7624799, 7713498, 7721860, 7761412, 8246984, 9113989 and 24 more]; PIK3R3 [PMID 7624799, 7713498, 7721860, 7761412, 8246984, 9113989 and 24 more]; PIK3R5 [PMID 7624799, 7713498, 7721860, 7761412, 8246984, 8552192 and 25 more]; PLCB3 [PMID 1644792, 2167438, 7607669, 7612006, 7633416, 7721860 and 21 more]; PLCB4 [PMID 1644792, 2167438, 7607669, 7612006, 7633416, 7721860 and 21 more]; PLCD1 [PMID 1644792, 2167438, 7607669, 7612006, 7633416, 7721860 and 20 more]; PLCD3 [PMID 1644792, 2167438, 7607669, 7612006, 7633416, 7721860 and 20 more]; PLCD4 [PMID 1644792, 2167438, 7607669, 7612006, 7633416, 7721860 and 20 more]; PLCE1 [PMID 1644792, 2167438, 7607669, 7612006, 7633416, 7721860 and 20 more]; PLCG1 [PMID 1644792, 2167438, 7607669, 7612006, 7633416, 7721860 and 21 more]; PLCG2 [PMID 1644792, 2167438, 7607669, 7612006, 7633416, 7721860 and 20 more]; PLCH1 [PMID 1644792, 2167438, 7607669, 7612006, 7633416, 7721860 and 20 more]; PLCH2 [PMID 1644792, 2167438, 7607669, 7612006, 7633416, 7721860 and 21 more]; PLCL1 [PMID 1644792, 2167438, 7607669, 7612006, 7633416, 7721860 and 20 more]; PLCXD2 [PMID 1644792, 2167438, 7607669, 7612006, 7633416, 7721860 and 20 more].
SYNJ1 catalyses a step that precedes the step catalysed by PLCZ1 [PMID 1644792, 2167438, 7607669, 7612006, 7633416, 7721860 and 20 more].
SYNJ1 controls consumption of 1-phosphatidyl-1D-myo-inositol 3,4,5-trisphosphate(7-) [PMID 10358929]; 1-phosphatidyl-1D-myo-inositol 4,5-bisphosphate [PMID 7721860, 7761412, 8552192, 10764818, 12915445]; 1D-myo-inositol 1,3,4,5-tetrakisphosphate(8-) [PMID 1718960, 2906139, 7721860, 7761412, 8006039, 8013665 and 14 more]; 1D-myo-inositol 1,4,5-trisphosphate(6-) [PMID 1718960, 2906139, 7721860, 7761412, 8006039, 8013665 and 10 more].
SYNJ1 controls production of 1-phosphatidyl-1D-myo-inositol 3,4-bisphosphate(5-) [PMID 10358929]; 1-phosphatidyl-1D-myo-inositol 4-phosphate(3-) [PMID 7721860, 7761412, 10764818, 12915445]; 1D-myo-inositol 1,3,4-trisphosphate(6-) [PMID 1718960, 2906139, 7721860, 7761412, 8006039, 8013665 and 14 more]; 1D-myo-inositol 1,4-bisphosphate(4-) [PMID 2906139, 7721860, 8006039, 8013665, 8530088, 8552192 and 6 more].